α-carotene biosynthesis

Organism: Arabidopsis thaliana
Source: AraCyc PMN 17

Steps:
1. all-trans-lycopene => δ-carotene (EC 5.5.1.18; RXN1F-147)
   enzyme: lycopene ε cyclase, encoded by LUT2 (AT5G57030); evidence: PMID 8837512. Note: The cDNA encoding the ε-cyclase catalyzing the cyclization of lycopene was isolated from Arabidopsis thaliana and recombinant expressed in E. coli. It was demonstrated that the ε-cyclase added one ring forming the monocyclic δ-carotene but was unable to introduce a second ε ring [PMID 8837512].
2. δ-carotene => α-carotene (EC 5.5.1.19; RXN1F-148)
   no enzyme is linked to this step in the database

Genes (1): LUT2

Identifier: PWY-5946
Pathway class: C40 Carotenoid Biosynthesis
Part of: superpathway of carotenoid biosynthesis in plants
References: PMID 8837512, 15012246, 20582313, 10205893

Summary:
Supporting evidence for this pathway in Arabidopsis thaliana col: This pathway is on the list of Common Viridiplantae Pathways (CVP) generated for the COMET project, which includes pathways that are thought to be present in all or most Viridiplantae species including algae. All UPP pathways are automatically imported into databases regardless of Pathologic predictions. Summary from MetaCyc: General Background Carotenoids are isoprenoid pigments in the yellow to red color range. They have conjugated double bond chains of varying length with varying substituents, which determines their light absorption spectrum. They are produced by photosynthetic organisms and some non-photosynthetic fungi and bacteria. Animals, including humans, cannot synthesize carotenoids, although they are an essential source of retinoids and vitamin A. Carotenoids have diverse functions that include participation in photosynthetic light-harvesting complexes, serving as antioxidants, virulence factors, and modulation of membrane function. In photosynthetic organisms carotenoids provide protection against photooxidative stress through energy-dissipation of excess light absorbed by the antenna pigments as well as light-harvest. The prominent lutein, as well as zeaxanthin, are involved in the reduction of cataract and macular degeneration; others are exploited as coloring agents in flowers and fruits to attract pollinators (and in industry as food colorant) and agents of seed dispersal. Carotenoids serve as precursors for the plant growth hormone abscisic acid and vitamin A (for a succinct review of the applications of carotenoids, see [PMID 15012246]). In addition, they may be cleaved to apocarotenoids, whose functions include serving as a cofactor for light-sensing proteins, acting as hormones, or acting as antifungals. Carotenoids have been the subject of metabolic pathway engineering studies because microbial carotenoid production is environmentally preferable to chemical synthesis. Over 700 carotenoids have been identified. The two main structural classes of carotenoids are the carotenes and the xanthophylls, which are composed of hydrocarbons and oxygenated hydrocarbons, respectively. Most carotenoids have a C40 chain length derived from the symmetric precursor 15-cis-phytoene (see pathway neurosporene biosynthesis). 15-cis-phytoene is derived from geranylgeranyl pyrophosphate, which is in turn derived from (2E,6E)-farnesyl pyrophosphate and isopentenyl pyrophosphate (see pathway geranylgeranyl pyrophosphate biosynthesis). Larger, C50 carotenoids also occur in nature and appear to be derived from the addition of two isoprene units to a C40 carotenoid. Biosynthetic intermediates and novel bacterial genes involved in C50 carotenoid biosynthesis have been identified and biosynthetic pathways postulated in only a few organisms (as in [PMID 11511870, 11432736, 17008032, 20802040, 25712483]). Smaller, C30 carotenoids have also been found in plants and microorganisms. In microorganisms they appear to be synthesized by a distinct C30 pathway, whereas in plants they appear to result from cleavage of C40 carotenoids. 4,4'-diaponeurosporene is a bacterial C30 carotenoid derived from (2E,6E)-farnesyl pyrophosphate. It is an intermediate in the biosynthesis of the secondary metabolite staphyloxanthin in Staphylococcus aureus (see pathway staphyloxanthin biosynthesis). 4,4'-diaponeurosporene has also been identified in a few other bacteria [PMID 20303609, 9297464]. Genes encoding the enzymes of carotenoid biosynthesis have been cloned from many plants, cyanobacteria and other microorganisms ([PMID 20582313, 11511870, 18535920, 17257797, 17912511, 12730708]. Extensive comparative genomics analysis of microbial carotenoid biosynthetic proteins has shown new phylogenetic and evolutionary patterns of these pigments that had not been found in previous, more limited, analyses [PMID 20582313]. About This Pathway Carotenoids with cyclic ends are integral constituents of plants, algae and cyanobacteria photosynthetic reaction centers. An important branch-point in the biosynthesis of carotenoids lies in the cyclization of the linear, pink all-trans-lycopene into carotenes with all-β-, all-ε- or mixed β and ε rings. The cyclization reactions are catalyzed by lycopene β- or ε-cyclases. These cyclases all share a conserved amino acid sequence signature and bind dinucleotides such as FAD and NADP [PMID 8837512], but otherwise share little resemblance. A single cyclization reaction by lycopene ε-cyclase results in the formation of δ-carotene. A second cyclization is performed by lycopene β-cyclase, generating α-carotene. A second cyclization by lycopene ε-cyclase is unlikely, as the ε-cyclase does not seem to be able to add a second ε ring to the monocyclic δ-carotene [PMID 8837512]. It has been postulated that the regulation of ε-cyclase, possibly through control of gene expression, determines xanthophylls composition in leaves and other plant tissues, since its products (δ-carotene) is destined to the α-carotene branch [PMID 10205893].
